A drug

Properties:
  Formula: TcO4. Na
  Exact mass: 185.8757
  Mol weight: 184.99

Efficacy:
  Diagnostic aid, Radioactive agent

Name of this drug: Sodium pertechnetate Tc 99m (USP)
KEGG drug D05189
Also called: Sodium pertechnetate (99mTc) (JP18); Meditec (TN); Radiogenix (TN); Technelite (TN); Ultra-technekow (TN)

Classification:
  Anatomical Therapeutic Chemical (ATC) classification > V VARIOUS > V09 DIAGNOSTIC RADIOPHARMACEUTICALS > V09F THYROID > V09FX Various thyroid diagnostic radiopharmaceuticals > V09FX01 Technetium (99mTc) pertechnetate
  Therapeutic category of drugs in Japan > 4  Agents affecting cellular function > 43  Radioactive drugs > 430  Radioactive drugs > 4300  Radioactive drugs
  Drugs listed in the Japanese Pharmacopoeia > Chemicals

Comment:
  Therapeutic category: 4300
  ATC code: V09FX01
  Product: D05189<JP/US>
  Product (mixture): D08761<JP/US>

Cross-references:
  CAS: 23288-60-0
  PubChem: 17398253
